CTPS1: innate immunity interactions
Curated in InnateDB. Organism: Homo sapiens.

- CTPS1 interacts with Stat3 (physical association). pull down, epithelial cell, embryonic kidney cell line, PMID 24013128
- NFKBIL1 interacts with CTPS1 (physical association). anti bait coimmunoprecipitation, embryonic kidney cell line, PMID 17855452
- NFKBIL1 physically interacts with CTPS1 (physical interaction). anti tag coimmunoprecipitation, epithelial cell, cervical cancer cell line, PMID 17855452